Caption: Five critical steps in the pathway to cerebral energy metabolism in relation to multimodality monitoring. By monitoring all the steps in this pathway to achieve sufficient cerebral energy metabolism, energy failure may be detected in time and the correct diagnosis can be made. Treatments should aim at counteracting the specific mechanism that causes cerebral energy metabolic disturbances.
Paper: Fine Tuning of Traumatic Brain Injury Management in Neurointensive Care—Indicative Observations and Future Perspectives. Teodor M. Svedung Wettervik, et al. Front Neurol. 2021;12:638132. PMC7943830, Figure 1
Pathway figure: Five critical steps in the pathway to cerebral energy metabolism in relation to multimodality monitoring
